Automatic matches of the figure's words to Homo sapiens gene names (unchecked): MIR145, VEGFA, MIR421, TGFBI, MAX, KIT, PTEN, LTA, ADRB2, CD55, NRAS, CNTFR, FLT3, KDR, AR, CR2, MYC, FLT4, BAX, IFNG, PDGFRA, FAS, CCR4, PDGFRB, HRAS, ERBB4, KRAS, BRAF, BCL2

Caption: Layered network between sunitinib and myasthenia gravis (MG). Diamond indicates drug, circles indicate drug target genes, rectangles indicate the MG risk pathways, and hexagons indicate MG risk genes that regulate the MG risk pathway. Many MG risk genes carry validated miRNA targets.
Paper: Construction of an miRNA-regulated drug-pathway network reveals drug repurposing candidates for myasthenia gravis. Yuze Cao, et al. Int J Mol Med. 2017 Feb;39(2):268-278. PMC5358695, F6
Pathway figure: Layered network between sunitinib and myasthenia gravis (MG)
